Pathway figure: Targeted sequencing of genes associated with the mismatch repair pathway in patients with endometrial cancer
Paper: Targeted sequencing of genes associated with the mismatch repair pathway in patients with endometrial cancer. Ashish Kumar Singh, et al. PLoS One. 2020;15(7):e0235613. PMC7340288, F2
Possible Homo sapiens genes, matched automatically to the figure's text: CFC1, PPAN

Caption: . Filtering workflow and number of genetic variants detected.
